Curated chemical-gene interactions, Comparative Toxicogenomics Database
Organism: Mus musculus

Effects on cell and tissue processes:
- the compound results in increased phagocytosis, in RAW 264.7 Cells (PMID 34519865)
- the compound results in increased phagocytosis, in Hepatocytes, Cell Line (PMID 34519865)

Compound: Trimeresurus venoms (MeSH C029748)
